Reaction: (R)-mevalonate (MNXM1105057) + ATP (MNXM3) = (R)-3-phosphomevalonate (MNXM145717) + H(+) (MNXM1) + ADP (MNXM40333)
Mass and charge balanced.
Compounds:
- (R)-mevalonate (MNXM1105057; chebi:36464), C6H11O4, charge -1, SMILES C[C@@](O)(CCO)CC(=O)[O-]
- ATP (MNXM3; chebi:30616), C10H12N5O13P3, charge -4, SMILES NC1=NC=NC2=C1N=CN2[C@@H]1O[C@H](COP(=O)([O-])OP(=O)([O-])OP(=O)([O-])[O-])[C@@H](O)[C@H]1O
- (R)-3-phosphomevalonate (MNXM145717; chebi:82773), C6H10O7P, charge -3, SMILES C[C@@](CCO)(CC(=O)[O-])OP(=O)([O-])[O-]
- H(+) (MNXM1; mnx:PROTON), H, charge 1, SMILES [H+]
- ADP (MNXM40333; chebi:456216), C10H12N5O10P2, charge -3, SMILES NC1=NC=NC2=C1N=CN2[C@@H]1O[C@H](COP(=O)([O-])OP(=O)([O-])[O-])[C@@H](O)[C@H]1O

The same reaction in each source database:
- KEGG: (R)-Mevalonate + ATP <=> (R)-Mevalonate 3-phosphate + ADP
- MetaCyc: (R)-mevalonate + ATP => (R)-mevalonate 3-phosphate + ADP + H+
- Rhea: (R)-mevalonate + ATP = (R)-3-phosphomevalonate + ADP + H(+)
- ModelSEED: ATP + Mevalonic acid = ADP + H+ + (R)-mevalonate 3-phosphate

Names: ATP:(R)-mevalonate 3-phosphotransferase; mevalonate 3-kinase
EC numbers: 2.7.1.185 (mevalonate 3-kinase)
Source identifiers: KEGG R10779, MetaCyc RXN-15647, Rhea 42884, ModelSEED rxn43975
MetaNetX MNXR114095
